MNXR181431: alcohol dehydrogenase [NAD(P)+]

Reaction: NADH + H(+) + dotriacontanal = dotriacontan-1-ol + NAD(+)
Mass and charge balanced.
EC numbers: 1.1.1.71 (alcohol dehydrogenase [NAD(P)(+)])

The same reaction in each source database:
- ModelSEED rxn36102 (alcohol dehydrogenase [NAD(P)+]; ALCOHOL-DEHYDROGENASE-NADP+-RXN.c.metaexp.CPD-7868_CPD-7881_NAD_NADH; alcohol dehydrogenase [NAD(P)]; alcohol:NAD(P)+ oxidoreductase; aldehyde reductase (NADPH/NADH); retinal reductase): NAD + 1-dotriacontanol = NADH + H+ + dotriacontanal
